Signaling by FGFR2 amplification mutants

Organism: Homo sapiens
Source: Reactome R-HSA-2023837

Parent pathway: FGFR2 mutant receptor activation

FGFR2 amplifications have been identified in 10% of gastric cancers, where they are associated with poor prognosis diffuse cancers (Hattori, 1996; Ueda, 1999; Shin, 2000; Kunii, 2008) , and in ~1% of breast cancers (Turner, 2010; Tannheimer, 2000). FGFR2 amplification often occur in conjunction with deletions of C-terminal exons, resulting in expression of a internalization- and degradation-resistant form of the receptor (Takeda, 1999; Cha, 2008, 2009). Amplification affects signaling without altering the intrinsic kinase activity of the receptor. Signaling through overexpressed FGFR2 also shows evidence of being ligand-independent and sensitive to FGFR inhibitors (Lorenzi, 1997; Takeda, 1999; Cha, 2009).
PMID: 20101236, 9266968, 9816310, 17505008, 18381441, 18337450, 19103595, 11056689, 10626794, 11003564

Steps, following the curated links (steps without a link are placed after those that make their inputs):

1. Dimerization of overexpressed FGFR2
Overexpressed FGFR2 in gastric and breast cancer cells has been shown to undergo ligand-independent dimerization (Takeda, 2007; Kunii, 2008; Moffa, 2004; Turner, 2010). Full-length FGFR2 is weakly transforming in NIH 3T3 cells, and is thought to possess a transformation-inhibiting domain in the C-terminus (Itoh, 1994). Interestingly, many cancers with amplifications of FGFR2 show preferrential expression of C-terminally truncated FGFR2 variants, designated C2 and C3, with 788 or 769 residues instead of the wild-type 822 (Hattori, 1990; Itoh, 1994; Ueda, 1999). These variants, which lack a number of carboxy-terminal tyrosine residues, show increased transforming potency compared to the full-length receptor (Cha, 2008; Cha, 2009), and have been shown to be constitutively active and to dimerize spontaneously (Takeda, 2007).
2 Overexpressed FGFR2 => Overexpressed FGFR2 homodimers
Compartment: plasma membrane
Where:
  Overexpressed FGFR2 = any of FGFR2-17, FGFR2
  Overexpressed FGFR2 homodimers = any of FGFR2b C3 variant dimer, Overexpressed FGFR2 dimer
  FGFR2b C3 variant dimer = complex of 2 FGFR2-17
  Overexpressed FGFR2 dimer = complex of 2 FGFR2
PMID: 8205545, 20101236, 2377625, 17505008, 18381441, 18337450, 15561780, 19103595, 10626794
Next: step 2, step 3

2. Autocatalytic phosphorylation of overexpressed FGFR2 variants
Amplification of full length FGFR2 is only weakly transforming in NIH 3T3 cells, reflecting the presence of a putative transformation-inhibitory region in the c-terminus of the protein (Itoh, 1994, Cha, 2009). C-terminally truncated variants of FGFR2 that are preferrentially expressed in cancer show more potent transformation potential (Cha, 2008; Cha, 2009). These variants lack a number of carboxy-terminal tyrosine residues, including Y770 and Y773. Loss of Y770 contributes to transformation by enhancing FRS2 binding to the C-terminally truncated variant. This suggests that in the context of the full-length protein the presence of Y770 restricts access of FRS2 to the receptor. Loss or mutation of Y773 impairs internalization and degradation of the receptor and promotes sustained signaling (Cha, 2009). Gastric cancer cell lines with FGFR2 amplifications appear to undergo ligand-independent signaling and are sensitive to inhibition with ATP-competitive inhibitors (Takeda, 2007).
FGFR2 amplifications identified in 4% of triple negative breast cancers have also been shown to be constitutively active and to have elevated levels of phosphorylated FRS2 in the absence of ligand. Consistent with this, shRNA knockdown or chemical inhibition restricts proliferation and induces apoptosis in these cells (Kunii, 2008; Turner, 2010)
Overexpressed FGFR2 homodimers [plasma membrane] + 6 ATP [cytosol] => Activated overexpressed FGFR2 dimers [plasma membrane] + 6 ADP [cytosol]
Catalysed by: Overexpressed FGFR2 homodimers [plasma membrane], protein tyrosine kinase activity (EC 2.7.10.2)
Where:
  Activated overexpressed FGFR2 dimers = any of p-6Y-FGFR2b C3 variant dimer, Activated overexpressed FGFR2
  p-6Y-FGFR2b C3 variant dimer = complex of 2 p-6Y-FGFR2b C3 variant
  p-6Y-FGFR2b C3 variant: with O4'-phospho-L-tyrosine at 467, O4'-phospho-L-tyrosine at 587, O4'-phospho-L-tyrosine at 589, O4'-phospho-L-tyrosine at 657, O4'-phospho-L-tyrosine at 658, O4'-phospho-L-tyrosine at 734
  Activated overexpressed FGFR2 = complex of 2 p-8Y-FGFR2
  p-8Y-FGFR2: with 8 x O4'-phospho-L-tyrosine
PMID: 8205545, 20101236, 17505008, 18381441, 18337450, 19103595

3. Tyrosine kinase inhibitors bind to overexpressed FGFR2 variants
Amplified FGFR2 has been shown to be a potential target for a number of ATP-competitive inhibitors, some of which are currently in clinical trials for therapeutic use (Takeda, 2007; Turner, 2010; http://clinicaltrials.gov).
Overexpressed FGFR2 homodimers [plasma membrane] + 2 Tyrosine kinase inhibitors of overexpressed FGFR2 [cytosol] => Overexpressed FGFR2:TKIs [plasma membrane]
Where:
  Tyrosine kinase inhibitors of overexpressed FGFR2 = any of AZ 2171, PD173074, AZD4547, BGJ398, GW 78603
  AZ 2171 = cediranib [Guide to Pharmacology:5664]
  PD173074 = PD173074 [Guide to Pharmacology:5037]
  AZD4547 = AZD4547 [Guide to Pharmacology:7707]
  BGJ398 = BGJ-398 [Guide to Pharmacology:7877]
  GW 78603 = pazopanib [Guide to Pharmacology:5698]
  Overexpressed FGFR2:TKIs = complex of Overexpressed FGFR2 homodimers, 2 Tyrosine kinase inhibitors of overexpressed FGFR2
PMID: 20101236, 17505008

4. GP369 inhibits activation of amplified FGFR2 signaling
Treatment of FGFR2-amplified gastric and breast cancer cell lines with the antibody GP369 inhibits FGFR2 phosphorylation and downstream signaling and suppresses cell proliferation. Treatment of mice with GP369 inhibits the growth of human cancer xenografts carrying activating FGFR2 mutations. The GP369-binding epitope is contained in the ligand-binding region of the receptor, suggesting that the antibody works by disrupting the ligand-dependent activation of amplified FGFR2 (Bai, 2010).
Overexpressed FGFR2 homodimers [plasma membrane] + GP369 (CHEBI:156377) [extracellular region] => Overexpressed FGFR2 homodimers:GP369 [plasma membrane]
Where:
  Overexpressed FGFR2 homodimers:GP369 = complex of Overexpressed FGFR2 homodimers, GP369 (CHEBI:156377)
PMID: 20709759

Members (2): CHEBI:156377, FGFR2